PIPOX: pathway-derived functional interactions
Reactome functional interaction network. Organism: Homo sapiens.

PIPOX is functionally linked, without direction, to [same complex, shared input] PEX10, PEX12, PEX13, PEX14, PEX2, PEX5.